protein N-glycosylation processing of proteins targeted for retention in cellular organelles (cis-Golgi, yeast)

Organism: Saccharomyces cerevisiae S288C
Source: YeastCyc 27.5

Reactions in order:
1. GDP-α-D-mannose + Man8(GlcNAc)2-[protein] (isomer 8A1,2,3B1,3) => Man9GlcNAc2-[protein]  (isomer 9A1,2,3,4B1,3) + GDP + H+ (EC 2.4.1.232; 2.4.1.232-RXN)
   enzyme: initiation-specific α-1,6-mannosyltransferase, encoded by OCH1 (YGL038C); cofactors: Mn2+; evidence: experimental, PMID 1628616, 17042779
2. GDP-α-D-mannose + Man9GlcNAc2-[protein]  (isomer 9A1,2,3,4B1,3) => Man10GlcNAc2-[protein]  (isomer 10A1,2,3,4B1,3,4) + GDP + H+ (EC 2.4.1; RXN-22685)
   no enzyme is linked to this step in the database
3. GDP-α-D-mannose + Man10GlcNAc2-[protein]  (isomer 10A1,2,3,4B1,3,4) => Man11GlcNAc2-[protein]  (isomer 11A1,2,3,4B1,3,4C3) + GDP + H+ (EC 2.4.1; RXN-22686)
   enzyme: Man10GlcNAc2-[protein] α-1,3-mannosyltransferase, encoded by MNN1 (YER001W); evidence: experimental, PMID 2185468

Genes (2): OCH1, MNN1

Identifier: PWY-8322
Pathway class: Protein Glycosylation
Linked pathways: Man8(GlcNAc)2-[protein] (isomer 8A1,2,3B1,3) -> protein N-glycosylation (yeast) processing in the ER
